NADH repair (eukaryotes)

Organisms with evidence: Homo sapiens, Saccharomyces cerevisiae
Source: MetaCyc

Identifier: PWY-6938
Pathway class: Generation of Precursor Metabolites and Energy
Expected taxonomic range: Eukaryota
Key reactions: ATP-dependent NADH-hydrate dehydratase
References: PMID 3061454, 21994945, 9851831, 13174589, 239637

Summary:
Studies in the 1950's have shown that glyceraldehyde 3-phosphate dehydrogenase slowly catalyzes the formation of a hydrated form of NADH, called NADHX, from NADH [PMID 13174589]. The equilibrium of this hydration reaction is in favor (100/1) of the hydrated form [PMID 3061454], making the reaction virtually irreversible. In addition, NADHX can be formed spontaneously from NADH under slightly acidic conditions.

NADHX and NADPHX are inhibitors of several dehydrogenases [PMID 9851831] and it is thus important to eliminate them. This is achieved by the enzyme ATP-dependent NAD(P)H-hydrate dehydratase which has been originally described from yeast [Meinhart56]. Upon identification of the yeast enzyme it was found that homologs are found in the overwhelming majority of eukaryotes and prokaryotes. The human and yeast enzymes also accept (S)-NADPHX, with higher maximal activity [PMID 21994945].

Since both (R)-NADHX and (S)-NADHX are formed, but ATP-dependent NAD(P)H-hydrate dehydratase can only accept the S-form, the R form needs to be epimerized to the S-form before it can converted back to NADH. This is achieved by the enzyme NADHX epimerase [PMID 21994945].

While the two enzymes are encoded by two different genes in yeast and humans, in Escherichia coli a single bifunctional protein (encoded by the YjeF gene) is responsible for catalyzing both reactions. However, that protein differs from the eukaryotic proteins by using ADP rather than ATP to drive the dehydration reaction [PMID 21994945].

Reactions in order:
1. NADH + H2O => (R)-NADHX (RXN-12754; spontaneous)
   enzyme: NADH hydratase [Homo sapiens], encoded by GAPDH (CDABP0047); located in cytoplasm
2. (R)-NADHX => (S)-NADHX (EC 5.1.99.6; RXN-12752)
   enzyme: NADHX epimerase [Escherichia coli], encoded by nnr (b4167)
   enzyme: NADHX epimerase, gene not recorded
   enzyme: NADHX epimerase [Homo sapiens], encoded by APOA1BP (Q8NCW5); activated by ammonium (allosteric), K+
   enzyme: NADHX epimerase [Saccharomyces cerevisiae], encoded by YNL200C
3. NADH + H2O => (S)-NADHX (RXN-12753; spontaneous)
   enzyme: NADH hydratase [Homo sapiens], encoded by GAPDH (CDABP0047); located in cytoplasm
4. ATP + (S)-NADHX => H+ + phosphate + NADH + ADP (EC 4.2.1.93; 4.2.1.93-RXN)
   enzyme: ATP-dependent NADH-hydrate dehydratase [Homo sapiens], encoded by NAXD (Q8IW45), CARKD (Q9NVF5)
   follows step 2

Genes (6): GAPDH, nnr, APOA1BP, YNL200C, NAXD, CARKD
